Microenvironment recruits Tregs to tumor tissue by chemotaxis
Effects of tumor metabolic microenvironment on regulatory T cells. Yi-an Wang, et al. Mol Cancer. 2018;17:168. PMC6260778, F5

The microenvironment recruits Tregs to tumor tissue by chemotaxis. Hypoxia promotes the expression of chemokines on tumor cells and Tregs surface through the HIF signaling pathway, and recruits Tregs by chemotaxis to the tumor tissue. Low pH microenvironment promotes the secretion of chemokine-containing exosomes from tumor cells that recruit Tregs to tumor tissue by chemotaxis

Automatic matches of the figure's words to Homo sapiens gene names (unchecked): CCL20, CCL28, CXCL12, CCR10, CXCR4, CCR6, FOXP3
